Enzyme: Transferred to 3.4.13.9
EC 3.4.3.7
Class: Hydrolases > Acting on peptide bonds (peptidases) > Dipeptide hydrolases (deleted sub-subclass)

Comment:
* Transferred entry: iminodipeptidase. Now EC 3.4.13.9, Xaa-Pro dipeptidase

History:
* EC 3.4.3.7 created 1961, deleted 1972
